Pathway figure: The heterotrimeric G-protein cycle
Paper: Plants: the latest model system for G-protein research. Alan M. Jones, et al. EMBO Rep. 2004 Jun;5(6):572-578. PMC1299082, F1

Caption: The heterotrimeric G-protein cycle. This simplified model highlights elements of the pathway that are found in both metazoans and plants. The repertoire of each element in plants is greatly reduced compared with metazoans. GPCR, G-protein-coupled receptor; RGS, regulator of G-protein signalling. Figure modified with permission from .
